Organism: Vibrio sp. (strain 2693)

Sub-pathway: (S)-dihydroorotate from bicarbonate
Step 2 of 3: Aspartate carbamoyltransferase catalytic subunit, gene pyrB, UniProt P96174, EC 2.1.3.2
  carbamoyl phosphate + L-aspartate = N-carbamoyl-L-aspartate + phosphate + H(+) [RHEA:20013]
  Function: Catalyzes the condensation of carbamoyl phosphate and aspartate to form carbamoyl aspartate and inorganic phosphate, the committed step in the de novo pyrimidine nucleotide biosynthesis pathway.
  Evidence for the pathway: by sequence model

Pathway: UMP biosynthesis via de novo pathway (pyrimidine metabolism) in Vibrio sp. (strain 2693).
